Ubiquitin signaling in the tumor microenvironment (TME)
Targeting the Ubiquitin Signaling Cascade in Tumor Microenvironment for Cancer Therapy. Qi Liu, et al. Int J Mol Sci. 2021 Jan;22(2):791. PMC7830467, F1

The role of ubiquitin signaling in the tumor microenvironment (TME). Shown on the left, the TME is composed of both cellular and non-cellular components, including tumor-infiltrating immune cells, cancer-associated fibroblasts (CAF) and the extracellular matrix (ECM) and exhibits hypoxia as well. The ubiquitin signaling pathway is shown on the right. Ubiquitin can be attached to substrates by mono-ubiquitination or poly-ubiquitination in the E1-E2-E3 enzymatic cascade and removed from substrates by deubiquitinases (DUB). Multiple E3s and DUBs are implicated in the regulation of multiple TME components, as described in detail in the text.

Text mining of the figure suggests these Homo sapiens genes: CDH1, MMP2, TAM
Text mining of the figure suggests these Mus musculus genes: Cdh1, Mmp2, Hif1a, Caf
